Organism: Pectobacterium atrosepticum (strain SCRI 1043 / ATCC BAA-672) (Erwinia carotovora subsp. atroseptica)

Sub-pathway: dimethylallyl diphosphate from (2E)-4-hydroxy-3-methylbutenyl diphosphate
Step 1 of 1: 4-hydroxy-3-methylbut-2-enyl diphosphate reductase, gene ispH (ECA3873), UniProt Q6D0C6, EC 1.17.7.4
  isopentenyl diphosphate + 2 oxidized [2Fe-2S]-[ferredoxin] + H2O = (2E)-4-hydroxy-3-methylbut-2-enyl diphosphate + 2 reduced [2Fe-2S]-[ferredoxin] + 2 H(+) [RHEA:24488]
  dimethylallyl diphosphate + 2 oxidized [2Fe-2S]-[ferredoxin] + H2O = (2E)-4-hydroxy-3-methylbut-2-enyl diphosphate + 2 reduced [2Fe-2S]-[ferredoxin] + 2 H(+) [RHEA:24825]
  Cofactors: [4Fe-4S] cluster
  Evidence for the pathway: by sequence model

Sub-pathway: dimethylallyl diphosphate from isopentenyl diphosphate
Step 1 of 1: Isopentenyl-diphosphate Delta-isomerase, gene idi (ECA2789), UniProt Q6D3F5, EC 5.3.3.2
  isopentenyl diphosphate = dimethylallyl diphosphate [RHEA:23284]
  Cofactors: Mg(2+), Mn(2+)
  Location: Cytoplasm
  Function: Catalyzes the 1,3-allylic rearrangement of the homoallylic substrate isopentenyl (IPP) to its highly electrophilic allylic isomer, dimethylallyl diphosphate (DMAPP).
  Evidence for the pathway: by sequence model

Pathway: dimethylallyl diphosphate biosynthesis (isoprenoid biosynthesis) in Pectobacterium atrosepticum (strain SCRI 1043 / ATCC BAA-672) (Erwinia carotovora subsp. atroseptica).
